Pathway figure: Amino acid metabolism in skeletal cells
Paper: Amino acid metabolism in skeletal cells. Claire-Sophie Devignes, et al. Bone Rep. 2022 Dec;17:101620. PMC9475269, F2
Candidate Homo sapiens genes, from OCR of the figure and alias matching: SLC7A7, SLC38A1, ATF4, SLC1A3, GLS, SLC1A5, PTH, ASL, SLC38A2

Caption: Metabolism and function of amino acids in osteoblast lineage cells. Scheme showing the main cellular processes (in green boxes) supported by amino acids in osteoblasts. Dotted lines indicate a pathway consisting of several reactions. Transporters or key enzymes are in italic. Transcription factors and signaling pathways that promote the expression of amino acid transporters are depicted in red. Abbreviations: αKG: α-ketoglutarate, ASL: argininosuccinate lyase, ASR: acute stress response, ASS: argininosuccinate synthase, ATF4: cyclic AMP-dependent transcription factor ATF-4, (N)EAAs: (non-)essential amino acids, ETC: electron transport chain, GLS: glutaminase, GSH: glutathione, HIF: hypoxia-inducible factor, NOS: nitric oxide synthase, OB: osteoblast, Ocn: osteocalcin, PTH: parathyroid hormone, ROS: reactive oxygen species, TCA: tri-carboxylic acid cycle. Three-letter abbreviations are defined in .
